Network of Significant Associations Between Familial Longevity, Education, Current Cognitive Activity, and Neuropsychological Test ScoresNote
Pathway Analysis of Cognitive Resilience Factors and Cognitive Function in the Long Life Family Study (LLFS). Nicole Roth, et al. Neuropsychology. 2026 Jan;40(1). PMC12797154, F2

Network of Significant Associations Between Familial Longevity, Education, Current Cognitive Activity, and Neuropsychological Test ScoresNote. Directed edges signify a credible association, adjusting for all other credible variables along the regression pathway. Edge colors denote the directionality of the relationship, in which grey edges represent a positive association, and red-dashed edges represent a negative association.Abbreviations. DSF = Digit Span Forward. DSB = Digit Span Backward. COWAT = Controlled Oral Word Association Test total score. WGN = NAB Word Generation. DKEFS DS = D-KEFS Sorting Test Description Score. DKEFS CS = D-KEFS Sorting Test Confirmed Correct Sorts. CVLT = California Verbal Learning Test Long Delay Free Recall. LM = Logical Memory Story B Delayed Recall. BNT = Boston Naming Test. ROCF = Rey-Osterrieth Complex Figure Delayed Recall Presence and Accuracy. CDT = Clock Drawing Test Command Condition
